Reaction: 4-Hydroxy-4-methyl-2-oxoglutarate <-> H2O + 4-Carboxy-2-oxo-4-pentanoate (SABIO-RK)